Organism: Saccharomyces cerevisiae S288C
EC: 1.5.1.5, 3.5.4.9, 6.3.4.3
Location: Cytoplasm. Nucleus
General function: Involved in formate-tetrahydrofolate ligase activity
Specific function: 5,10-methylenetetrahydrofolate + NADP(+) = 5,10-methenyltetrahydrofolate + NADPH

## Reactions
Adenosine triphosphate + 5,6,7,8-Tetrahydrofolic acid + Formic acid => N10-Formyl-THF + phosphate + ADP
(6R)-5,10-Methenyltetrahydrofolic acid + water <=> N10-Formyl-THF + hydron
NADP + 5,10-Methylene-THF <=> (6R)-5,10-Methenyltetrahydrofolic acid + NADPH

## Pathways
Glyoxylate and dicarboxylate metabolism (ec00630); One carbon pool by folate (ec00670)

## Metabolites
N10-Formyl-THF; Adenosine triphosphate; Tetrahydrofolic acid; 5,10-Methenyltetrahydrofolic acid; 5,10-Methylene-THF; Formic acid; NADPH; NADP; 5,6,7,8-Tetrahydrofolic acid; (6R)-5,10-Methenyltetrahydrofolic acid; 10-Formyltetrahydrofolic acid; (6R)-5,10-methylenetetrahydrofolic acid; hydron; 5,10-Methenyltetrahydrofolate; water; phosphate; ADP

## Gene Ontology
Function: formate-tetrahydrofolate ligase activity; catalytic activity; ligase activity; ligase activity, forming carbon-nitrogen bonds; binding; nucleoside binding; purine nucleoside binding; adenyl nucleotide binding; adenyl ribonucleotide binding; ATP binding
Process: folic acid and derivative metabolic process; folic acid and derivative biosynthetic process; metabolic process; cellular metabolic process; cellular aromatic compound metabolic process

## References
PMID 3514599, PMID 8904340, PMID 9169869, PMID 17322287, PMID 2541774, PMID 14562095, PMID 14562106, PMID 18407956

Protein: C-1-tetrahydrofolate synthase, cytoplasmic (ADE3, YGR204W, UniProt P07245); also called C1-THF synthase, Methylenetetrahydrofolate dehydrogenase, Methenyltetrahydrofolate cyclohydrolase, Formyltetrahydrofolate synthetase